Arhgef15 (MGI:MGI:3045246)
Organism: Mus musculus
Type: Gene Ontology causal activity model

Annotated activities:
- Arhgef15 acts causally upstream of or within retina vasculature morphogenesis in camera-type eye [mutant phenotype: PMID 22535667]